((5Z)5-(1,3-benzodioxol-5-yl)methylene-2-phenylamino-3,5-dihydro-4H-imidazol-4-one)
Homo sapiens, Comparative Toxicogenomics Database, MeSH C578491

((5Z)5-(1,3-benzodioxol-5-yl)methylene-2-phenylamino-3,5-dihydro-4H-imidazol-4-one) results in decreased phosphorylation of protein:
- SRSF4, SRSF6 (PMID 21615147)

Interactions in context:
- ((5Z)5-(1,3-benzodioxol-5-yl)methylene-2-phenylamino-3,5-dihydro-4H-imidazol-4-one) inhibits the reaction [DYRK1A protein results in increased phosphorylation of CCND1 protein] (PMID 24806449)
- ((5Z)5-(1,3-benzodioxol-5-yl)methylene-2-phenylamino-3,5-dihydro-4H-imidazol-4-one) inhibits the reaction [DYRK2 protein results in increased phosphorylation of SRSF7 protein] (PMID 21615147)
- ((5Z)5-(1,3-benzodioxol-5-yl)methylene-2-phenylamino-3,5-dihydro-4H-imidazol-4-one) inhibits the reaction [TNF protein results in increased phosphorylation of SRSF4 protein] (PMID 21615147)
- ((5Z)5-(1,3-benzodioxol-5-yl)methylene-2-phenylamino-3,5-dihydro-4H-imidazol-4-one) inhibits the reaction [TNF protein results in increased phosphorylation of SRSF6 protein] (PMID 21615147)
